Ortholog: transcriptional antiterminator
KEGG ortholog K03493
Symbol: bglG1

Functional classification:
* KEGG Orthology (KO) > Brite Hierarchies > Protein families: genetic information processing > Transcription factors
* Transcription factors > Prokaryotic type > Other transcription factors > BglG family

Cross-references:
* COG: COG3711
